Scheme of PI3K/PTEN/AKT signaling network activated by heterodimerization of HER2/HER3 receptors induced by heregulin (HRG) and inhibited by pertuzumab, 2C4
Customizing the Therapeutic Response of Signaling Networks to Promote Antitumor Responses by Drug Combinations. Alexey Goltsov, et al. Front Oncol. 2014;4:13. PMC3914444, Figure 2

Scheme of PI3K/PTEN/AKT signaling network activated by heterodimerization of HER2/HER3 receptors induced by heregulin (HRG) and inhibited by pertuzumab, 2C4. Decomposition of the signaling network to upstream pathway (receptor signaling pathway) and down-stream pathway (PI3K/PTEN/AKT network) is shown.

Candidate Homo sapiens genes, from OCR of the figure and alias matching: HRG, PTEN, PDK1
